p97/VCP-VIMP-DERL2 complex

Organism: Homo sapiens

Subunits
Derlin-2 (DERL2, UniProt Q9GZP9). Functional component of endoplasmic reticulum-associated degradation (ERAD) for misfolded lumenal glycoproteins, but not that of misfolded nonglycoproteins. May act by forming a channel that allows the retrotranslocation of misfolded glycoproteins into the cytosol where they are ubiquitinated and degraded by the proteasome. May mediate the interaction between VCP and the degradation substrate. In contrast to DERL1, it is not involved in the degradation of MHC class I heavy chains following infection by cytomegaloviruses. May play a role in cell proliferation.
Selenoprotein S (SELS, UniProt Q9BQE4). Involved in the degradation process of misfolded endoplasmic reticulum (ER) luminal proteins. Participates in the transfer of misfolded proteins from the ER to the cytosol, where they are destroyed by the proteasome in a ubiquitin-dependent manner. Probably acts by serving as a linker between DERL1, which mediates the retrotranslocation of misfolded proteins into the cytosol, and the ATPase complex VCP, which mediates the translocation and ubiquitination
Transitional endoplasmic reticulum ATPase (VCP, UniProt P55072), EC 3.6.4.6. Necessary for the fragmentation of Golgi stacks during mitosis and for their reassembly after mitosis. Involved in the formation of the transitional endoplasmic reticulum (tER). The transfer of membranes from the endoplasmic reticulum to the Golgi apparatus occurs via 50-70 nm transition vesicles which derive from part-rough, part-smooth transitional elements of the endoplasmic reticulum (tER). Vesicle budding from the tER is an ATP-dependent process. The ternary complex containing UFD1L, VCP and NPLOC4 binds ubiquitinated proteins and is necessary for the export of misfolded proteins from the ER to the cytoplasm, where they are degraded by the proteasome. The NPLOC4-UFD1L-VCP complex regulates spindle disassembly at the end of mitosis and is necessary for the formation of a closed nuclear envelope. Regulates E3 ubiquitin-protein ligase activity of RNF19A (By similarity). Component of the VCP/p97-AMFR/gp78 complex that participates in the final step of the sterol-mediated ubiquitination and endoplasmic reticulum-associated degradation (ERAD) of HMGCR. Also involved in DNA damage response: recruited to double-strand breaks (DSBs) sites in a RNF8- and RNF168-dependent manner and promotes the recruitment of TP53BP1 at DNA damage sites. Recruited to stalled replication forks by SPRTN: may act by mediating extraction of DNA polymerase eta (POLH) to prevent excessive translesion DNA synthesis and limit the incidence of mutations induced by DNA damage.